(Gal)1 (GlcNAc)3 (Man)5 (Neu5Ac)1 (Asn)1
KEGG glycan G10844

[Properties]
- Mass: 1873.7 (Asn)
- Composition: (Gal)1 (GlcNAc)3 (Man)5 (Neu5Ac)1 (Asn)1
